Pathway: tetrahydrofolate interconversion
Organism: Salmonella typhi

Class: One-carbon metabolism

Member: Bifunctional protein FolD, gene folD (STY0588), UniProt Q60006, EC 1.5.1.5, 3.5.4.9
  (6R)-5,10-methylene-5,6,7,8-tetrahydrofolate + NADP(+) = (6R)-5,10-methenyltetrahydrofolate + NADPH [RHEA:22812]
  (6R)-5,10-methenyltetrahydrofolate + H2O = (6R)-10-formyltetrahydrofolate + H(+) [RHEA:23700]
  Function: Catalyzes the oxidation of 5,10-methylenetetrahydrofolate to 5,10-methenyltetrahydrofolate and then the hydrolysis of 5,10-methenyltetrahydrofolate to 10-formyltetrahydrofolate.
  Evidence for the pathway: by sequence model
Member: Serine hydroxymethyltransferase 1, gene glyA1 (STY2802), UniProt P0A2E2, EC 2.1.2.1
  (6R)-5,10-methylene-5,6,7,8-tetrahydrofolate + glycine + H2O = (6S)-5,6,7,8-tetrahydrofolate + L-serine [RHEA:15481]
  Cofactors: pyridoxal 5'-phosphate
  Location: Cytoplasm
  Evidence for the pathway: by sequence model
Member: Serine hydroxymethyltransferase 2, gene glyA2 (STY3764), UniProt Q8Z2Z9, EC 2.1.2.1
  (6R)-5,10-methylene-5,6,7,8-tetrahydrofolate + glycine + H2O = (6S)-5,6,7,8-tetrahydrofolate + L-serine [RHEA:15481]
  Cofactors: pyridoxal 5'-phosphate
  Location: Cytoplasm
  Evidence for the pathway: by sequence model
